Pathway figure: Wnt Signaling by FOX Transcription Factors in Cancer
Paper: Regulation of Wnt Signaling by FOX Transcription Factors in Cancer. Stefan Koch. Cancers (Basel). 2021 Jul;13(14):3446. PMC8307807, F1
Text mining of the figure suggests these Homo sapiens genes: LRP6, LRP5, CTNNB1
Text mining of the figure suggests these Mus musculus genes: Lrp6, Lrp5, Ctnnb1

Caption: Overview of the canonical Wnt/β-catenin signaling pathway. Hallmark alterations in Wnt pathway activity in Wnt-dependent cancer cells are indicated on the right.
